Pathway: glycolysis
Organism: Spermophilus citellus (European ground squirrel) (Citellus citellus)

Class: Carbohydrate degradation

Sub-pathway: pyruvate from D-glyceraldehyde 3-phosphate
Step 1 of 5: Glyceraldehyde-3-phosphate dehydrogenase, gene GAPDH, UniProt Q4KYY3, EC 1.2.1.12, 2.6.99.-
  D-glyceraldehyde 3-phosphate + phosphate + NAD(+) <=> (2R)-3-phospho-glyceroyl phosphate + NADH + H(+) [RHEA:10300]
  S-nitroso-L-cysteinyl-[GAPDH] + L-cysteinyl-[protein] => L-cysteinyl-[GAPDH] + S-nitroso-L-cysteinyl-[protein] [RHEA:66684]
  D-erythrose 4-phosphate + phosphate + NAD(+) = (2R,3R)-1,4-bisphosphoerythronate + NADH + H(+) [RHEA:86563]
  Regulation: Glyceraldehyde-3-phosphate dehydrogenase activity is inhibited by fumarate, via the formation of S-(2-succinyl)cysteine residues.
  Location: Cytoplasm, cytosol. Cytoplasm, cytoskeleton. Nucleus
